# PRC1.4b complex

Organism: Homo sapiens
Source: CORUM
Cell line: 293T-REx cells
Purification: cosedimentation through density gradient; tandem affinity purification
Reference: PMID 22325352

PCGF4 target genes were enriched for Gene Ontology terms related with translation and metabolism.

Subunits (4):
- BMI1 (BMI1 proto-oncogene, polycomb ring finger): Polycomb complex protein BMI-1
- RING1 (ring finger protein 1): E3 ubiquitin-protein ligase RING1
- RNF2 (ring finger protein 2): E3 ubiquitin-protein ligase RING2
- YAF2 (YY1 associated factor 2): YY1-associated factor 2

Functions: regulation of DNA-templated transcription; PRC1 complex
